Enzyme: Braf
Species: Mus musculus
Database: iPTMnet
Note: the organism is that of the substrates

Substrates (phosphorylation sites) (1):
- Map2k1 (mitogen-activated protein kinase kinase 1): S218 (SIGNOR); PMID 8131746
